Electron transport/ other/ based on similarity

Organism: Bacillus subtilis 168
Source: SubtiWiki functional category

Parent categories: Metabolism > Electron transport and ATP synthesis

Genes and their functions:
- ahpA (BSU_14220): protection against peroxide stress
   product: alkyl hydroperoxide reductase
   reaction: [protein]-dithiol + hydroperoxide => [protein]-disulfide + alcohol + H2O (according to UniProt)
- cypA (BSU_26740): unknown
   product: cytochrome P450-like enzyme
- forC1 (BSU_12160): unknown
   product: formate:menadione oxidoreductase
   cofactors: 4 4Fe-4S cluster [PMID 34748728, 29292548]; 1 2Fe-2S cluster [PMID 34748728]; molybdenum-bis(molybdopterin guanine dinucleotide) (Mo-bis-MGD) [PMID 34748728]; menachinone-7 [PMID 34748728]
- hypO (BSU_07830): protection against NaOCl stress
   product: NADPH-flavin nitroreductase
   reaction: reduction of 2,6-dinitrotoluene [PMID 31392514]
   cofactors: FMN [PMID 21635694] (according to UniProt); NADP [PMID 31392514]
- nox (BSU_19550): regeneration of NAD from NADH
   product: NADH oxidase
   reaction: NADH + H+ + O2 => NAD+ + H2O [PMID 37106723, 26312069]
   cofactors: FAD [PMID 37106723]
- ycgT (BSU_03270): unknown
   product: NADPH:ferredoxin oxidoreductase
   reaction: H+ + NADP+ + 2 reduced [2Fe-2S]-[ferredoxin] => NADPH + 2 oxidized [2Fe-2S]-[ferredoxin] (according to UniProt)
   cofactors: FAD [PMID 25826316]
- ydbP (BSU_04550): unknown
   localization: cytoplasm (according to UniProt)
- ydeQ (BSU_05300): unknown
   cofactors: FMN or FAD [PMID 21635694]
- ydfQ (BSU_05510): unknown
- yhfW (BSU_10390): unknown
   cofactors: Fe-S cluster [PMID 29292548]
- yneN (BSU_18010): unknown
   localization: cell membrane (according to UniProt)
- yoaE (BSU_18570): unknown
   product: formate dehydrogenase
   cofactors: Fe-S cluster [PMID 29292548]
- yrkL (BSU_26470): unknown
- yusE (BSU_32770): unknown
- yutJ (BSU_32200): unknown
   product: putative NADH dehydrogenase
   cofactors: FAD (according to UniProt) [PMID 21635694]
- ywrO (BSU_35990): unknown
   cofactors: FMN or FAD [PMID 21635694]
- yyaE (BSU_40930): unknown
   cofactors: Fe-S cluster [PMID 29292548]
